DCT: innate immunity interactions
Curated in InnateDB. Organism: Homo sapiens.

LEF1 physically interacts with DCT (physical interaction; DCT dna). electrophoretic mobility shift assay, PMID 12032083